Ortholog: linoleate 11-lipoxygenase
KEGG ortholog K21794
EC: 1.13.11.45

[Reactions catalysed]
  Linoleate + Oxygen <=> (9Z,12Z)-(11S)-11-Hydroperoxyoctadeca-9,12-dienoic acid (R05718)

[Pathways]
  Linoleic acid metabolism (map00591)

[Functional classification]
  Enzymes > 1. Oxidoreductases > 1.13  Acting on single donors with incorporation of molecular oxygen (oxygenases) > 1.13.11  With incorporation of two atoms of oxygen > 1.13.11.45  linoleate 11-lipoxygenase

[Cross-references]
  GO: 0050584

[References]
  Su C and Oliw EH. Manganese lipoxygenase. Purification and characterization. J Biol Chem 273:13072-9 (1998) PMID:9582345
